Mesoporphyrins
Homo sapiens, Comparative Toxicogenomics Database, MeSH D008652

Interactions in context:
- Mesoporphyrins inhibits the reaction [SLCO1B1 protein results in increased import of estradiol-17 beta-glucuronide] (PMID 19560444)
